Organism: Helicobacter pylori (strain HPAG1)

Sub-pathway: chorismate from D-erythrose 4-phosphate and phosphoenolpyruvate
Step 2 of 7: 3-dehydroquinate synthase, gene aroB (HPAG1_0285), UniProt Q1CUM0, EC 4.2.3.4
  7-phospho-2-dehydro-3-deoxy-D-arabino-heptonate = 3-dehydroquinate + phosphate [RHEA:21968]
  Cofactors: Co(2+), Zn(2+), NAD(+)
  Location: Cytoplasm
  Evidence for the pathway: by sequence model
Step 3 of 7: 3-dehydroquinate dehydratase, gene aroQ (HPAG1_0409), UniProt Q1CU96, EC 4.2.1.10
  3-dehydroquinate = 3-dehydroshikimate + H2O [RHEA:21096]
  Function: Catalyzes a trans-dehydration via an enolate intermediate.
  Evidence for the pathway: by sequence model
Step 4 of 7: Shikimate dehydrogenase (NADP(+)), gene aroE (HPAG1_1192), UniProt Q1CS13, EC 1.1.1.25
  shikimate + NADP(+) = 3-dehydroshikimate + NADPH + H(+) [RHEA:17737]
  Evidence for the pathway: by sequence model
Step 5 of 7: Shikimate kinase, gene aroK (HPAG1_0155), UniProt Q1CV00, EC 2.7.1.71
  shikimate + ATP = 3-phosphoshikimate + ADP + H(+) [RHEA:13121]
  Cofactors: Mg(2+)
  Location: Cytoplasm
  Evidence for the pathway: by sequence model
Step 6 of 7: 3-phosphoshikimate 1-carboxyvinyltransferase, gene aroA (HPAG1_0991), UniProt Q1CSL4, EC 2.5.1.19
  3-phosphoshikimate + phosphoenolpyruvate => 5-O-(1-carboxyvinyl)-3-phosphoshikimate + phosphate [RHEA:21256]
  Location: Cytoplasm
  Evidence for the pathway: by sequence model
Step 7 of 7: Chorismate synthase, gene aroC (HPAG1_0648), UniProt Q1CTK7, EC 4.2.3.5
  5-O-(1-carboxyvinyl)-3-phosphoshikimate = chorismate + phosphate [RHEA:21020]
  Cofactors: FMNH2
  Evidence for the pathway: by sequence model

Pathway: chorismate biosynthesis (metabolic intermediate biosynthesis) in Helicobacter pylori (strain HPAG1).
